Schematic representation of the cytoplasmic and nuclear functions of the autophagy—related factors Beclin-1, LC3B and p62
Monitoring Autophagy Immunohistochemically and Ultrastructurally during Human Head and Neck Carcinogenesis. Relationship with the DNA Damage Response Pathway . Sophia Havaki, et al. Int J Mol Sci. 2017 Sep;18(9):1920. PMC5618569, F2

Automatic matches of the figure's words to Homo sapiens gene names (unchecked): PML, MTOR, RNF168
